Regulon: MalI regulon
Species: Vibrio shilonii AK1
Database: RegPrecise 3
Biological process: Maltose utilization
Regulator family: LacI
Regulator locus tag: VSAK1_23534
Regulog: MalI - Vibrionales
Regulator type: Transcription factor
Regulation mode: repressor
Size: 3 genes in 2 operons
Method: comparative genomics reconstruction; positions are relative to the first gene's start codon

Regulated operons:
- malI. Sites: TTGATAAAACGTTTTATCAA at -134 (score 6.6); TTGATAAAACGTTTTTCCTA at -34 (score 6). Genes: malI (VSAK1_23534): Maltose regulon regulatory protein MalI.
- malX-malY. Sites: TAGGAAAAACGTTTTATCAA at -222 (score 6); TTGATAAAACGTTTTATCAA at -122 (score 6.6). Genes: malX (VSAK1_23539): PTS system, maltose and glucose-specific IIC component (EC 2.7.1.69) / PTS system, maltose and glucose-specific IIB component (EC 2.7.1.69); malY (VSAK1_23544): Cystathionine beta-lyase (EC 4.4.1.8) / Maltose regulon modulator.
